Reaction: AH2 (MNXM1105763) + kynurenate (MNXM1113) + O2 (MNXM735438) = 7,8-dihydro-7,8-dihydroxykynurenate (MNXM1535) + A (MNXM35)
Not balanced or not checked.

The same reaction in each source database:
- Rhea: kynurenate + AH2 + O2 = 7,8-dihydro-7,8-dihydroxykynurenate + A

Names: kynurenine 7,8-hydroxylase
EC numbers: 1.14.99.2 (kynurenine 7,8-hydroxylase)
Source identifiers: Rhea 11968
MetaNetX MNXR189360
